Organism: Mycobacterium sp. (strain MCS)

Member: GTP 3',8-cyclase, gene moaA (Mmcs_4477), UniProt Q1B3F3, EC 4.1.99.22
  GTP + AH2 + S-adenosyl-L-methionine = (8S)-3',8-cyclo-7,8-dihydroguanosine 5'-triphosphate + 5'-deoxyadenosine + L-methionine + A + H(+) [RHEA:49576]
  Cofactors: [4Fe-4S] cluster
  Evidence for the pathway: by sequence model

Pathway: molybdopterin biosynthesis (cofactor biosynthesis) in Mycobacterium sp. (strain MCS).
